Organism: Homo sapiens

Ligands in cell-cell communication lists:
GNAI2 (Guanine nucleotide-binding protein G(i) subunit alpha-2): listed by CellTalkDB, Cellinker (via LIANA), EMBRACE (via LIANA), LIANA consensus, LRdb, OmniPath ligrecextra, Ramilowski 2015, connectomeDB2020, iTALK; plasma membrane ligand; literature supported; PMID 8621645
HRAS (GTPase HRas): listed by CellTalkDB, EMBRACE (via LIANA), LIANA consensus, LRdb, OmniPath ligrecextra, Ramilowski 2015, connectomeDB2020, iTALK; plasma membrane ligand; literature supported; PMID 8621645
PTGS2 (Prostaglandin G/H synthase 2): listed by CellTalkDB, EMBRACE (via LIANA), LIANA consensus, LRdb, OmniPath ligrecextra, Ramilowski 2015, connectomeDB2020, iTALK; plasma membrane ligand; literature supported; PMID 11432874, 19960513, 24089527, 16189514
APP (Amyloid-beta precursor protein): listed by CellTalkDB, EMBRACE (via LIANA), LRdb, OmniPath ligrecextra, Ramilowski 2015, connectomeDB2020, iTALK; plasma membrane; secreted ligand; literature supported; PMID 9553108, 16189514
BST1 (ADP-ribosyl cyclase/cyclic ADP-ribose hydrolase 2): listed by CellTalkDB, EMBRACE (via LIANA), LIANA consensus, LRdb, OmniPath ligrecextra, Ramilowski 2015, iTALK; literature supported; PMID 11866528
EGF (Pro-epidermal growth factor): listed by CellTalkDB, EMBRACE (via LIANA), LIANA consensus, LRdb, OmniPath ligrecextra, Ramilowski 2015, iTALK; putative; stimulation; growth factor; PMID 32196115
ICAM1 (Intercellular adhesion molecule 1): listed by CellTalkDB, EMBRACE (via LIANA), LIANA consensus, LRdb, OmniPath ligrecextra, Ramilowski 2015, iTALK; putative; PMID 32196115
TGFB1 (Transforming growth factor beta-1 proprotein): listed by CellTalkDB, EMBRACE (via LIANA), LIANA consensus, LRdb, OmniPath ligrecextra, Ramilowski 2015, iTALK; putative; growth factor; PMID 32196115, 21829547, 31382626
CCN1 (CCN family member 1): listed by CellTalkDB, EMBRACE (via LIANA), LIANA consensus, OmniPath ligrecextra; PMID 32196115
CYR61: listed by LRdb, Ramilowski 2015, iTALK; putative
BSG (Basigin): listed by ConnectomeDB2025; PMID 15201341
ESR1 (Estrogen receptor): listed by Cellinker (via LIANA)
IGFBP5 (Insulin-like growth factor-binding protein 5): listed by ConnectomeDB2025; PMID 20345844
SCUBE2 (Signal peptide, CUB and EGF-like domain-containing protein 2): listed by ConnectomeDB2025; PMID 19480626

Receptor: CAV1
Protein name: Caveolin-1